Relations of Homo sapiens CKLF-CMTM1 in Comparative Toxicogenomics Database, through Pathway Commons

CKLF-CMTM1 is affected by S-(1,2-dichlorovinyl)-L-cysteine [PMID 35811015]; aristolochic acid A [PMID 33212167]; ethylparaben [PMID 37690743]; lipopolysaccharide [PMID 35811015]; sodium arsenite [PMID 28595984].